OR5AU1 (olfactory receptor, family 5, subfamily AU, member 1)
Signalling relations curated in SPIKE. Organism: Homo sapiens.

Member of: Olfactory receptors-F5 (family)